Pathway: IMP biosynthesis via de novo pathway
Organism: Chlorobium luteolum (strain DSM 273 / BCRC 81028 / 2530) (Pelodictyon luteolum)

Class: Purine metabolism

Sub-pathway: 5-amino-1-(5-phospho-D-ribosyl)imidazole from N(2)-formyl-N(1)-(5-phospho-D-ribosyl)glycinamide
Step 1 of 2: Phosphoribosylformylglycinamidine synthase subunit PurL, gene purL (Plut_1089), UniProt Q3B3Y0, EC 6.3.5.3
  N(2)-formyl-N(1)-(5-phospho-beta-D-ribosyl)glycinamide + L-glutamine + ATP + H2O = 2-formamido-N(1)-(5-O-phospho-beta-D-ribosyl)acetamidine + L-glutamate + ADP + phosphate + H(+) [RHEA:17129]
  Location: Cytoplasm
  Evidence for the pathway: by sequence model
Step 1 of 2: Phosphoribosylformylglycinamidine synthase subunit PurQ, gene purQ (Plut_1325), UniProt Q3B397, EC 6.3.5.3, 3.5.1.2
  N(2)-formyl-N(1)-(5-phospho-beta-D-ribosyl)glycinamide + L-glutamine + ATP + H2O = 2-formamido-N(1)-(5-O-phospho-beta-D-ribosyl)acetamidine + L-glutamate + ADP + phosphate + H(+) [RHEA:17129]
  L-glutamine + H2O = L-glutamate + NH4(+) [RHEA:15889]
  Location: Cytoplasm
  Function: Part of the phosphoribosylformylglycinamidine synthase complex involved in the purines biosynthetic pathway. Catalyzes the ATP-dependent conversion of formylglycinamide ribonucleotide (FGAR) and glutamine to yield formylglycinamidine ribonucleotide (FGAM) and glutamate. The FGAM synthase complex is composed of three subunits. PurQ produces an ammonia molecule by converting glutamine to glutamate. PurL transfers the ammonia molecule to FGAR to form FGAM in an ATP-dependent manner. PurS interacts with PurQ and PurL and is thought to assist in the transfer of the ammonia molecule from PurQ to PurL.
  Evidence for the pathway: by sequence model

Sub-pathway: 5-amino-1-(5-phospho-D-ribosyl)imidazole-4-carboxamide from 5-amino-1-(5-phospho-D-ribosyl)imidazole-4-carboxylate
Step 1 of 2: Phosphoribosylaminoimidazole-succinocarboxamide synthase, gene purC (Plut_1194), UniProt Q3B3M5, EC 6.3.2.6
  5-amino-1-(5-phospho-D-ribosyl)imidazole-4-carboxylate + L-aspartate + ATP = (2S)-2-[5-amino-1-(5-phospho-beta-D-ribosyl)imidazole-4-carboxamido]succinate + ADP + phosphate + 2 H(+) [RHEA:22628]
  Evidence for the pathway: by sequence model

Sub-pathway: 5-formamido-1-(5-phospho-D-ribosyl)imidazole-4-carboxamide from 5-amino-1-(5-phospho-D-ribosyl)imidazole-4-carboxamide (10-formyl THF route)
Step 1 of 1: Bifunctional purine biosynthesis protein PurH, gene purH (Plut_0432), UniProt Q3B5R1, EC 2.1.2.3, 3.5.4.10
  (6R)-10-formyltetrahydrofolate + 5-amino-1-(5-phospho-beta-D-ribosyl)imidazole-4-carboxamide = 5-formamido-1-(5-phospho-D-ribosyl)imidazole-4-carboxamide + (6S)-5,6,7,8-tetrahydrofolate [RHEA:22192]
  IMP + H2O = 5-formamido-1-(5-phospho-D-ribosyl)imidazole-4-carboxamide [RHEA:18445]
  Evidence for the pathway: by sequence model

Sub-pathway: IMP from 5-formamido-1-(5-phospho-D-ribosyl)imidazole-4-carboxamide
Step 1 of 1: Bifunctional purine biosynthesis protein PurH, gene purH (Plut_0432), UniProt Q3B5R1, EC 2.1.2.3, 3.5.4.10
  (6R)-10-formyltetrahydrofolate + 5-amino-1-(5-phospho-beta-D-ribosyl)imidazole-4-carboxamide = 5-formamido-1-(5-phospho-D-ribosyl)imidazole-4-carboxamide + (6S)-5,6,7,8-tetrahydrofolate [RHEA:22192]
  IMP + H2O = 5-formamido-1-(5-phospho-D-ribosyl)imidazole-4-carboxamide [RHEA:18445]
  Evidence for the pathway: by sequence model
